Schematic showing another inflammatory pathway that is activated by tissue injury
Natural anti-inflammatory agents for pain relief. Joseph C. Maroon, et al. Surg Neurol Int. 2010;1:80. PMC3011108, F2

Schematic showing another inflammatory pathway that is activated by tissue injury. This is the NF-kB activation, in which once the protein is free as a result of tissue injury, it can enter the cell nucleus and activate the DNA to enhance the inflammatory response further by the production of additional cytokines, chemokines, and adhesion molecules (IKKB = IkB kinase)

Possible Homo sapiens genes, matched automatically to the figure's text: CXCL8, PF4, CXCL6, CXCL14, NFKB2, CXCL3, RELB, PPBP, IKBKB, CXCL1, REL, RELA, CXCL9, CXCL10, CXCL11, CXCL5, NFKB1, CXCL12, CXCL2, CXCL13
